Viral vector, DNA, tumor lysate, autologous tumor cells, peptide vaccines, and viral-like particles deliver tumor-associated or viral antigens to dendritic cells (DCs)
Vaccinations for Anal Squamous Cancer: Current and Emerging Therapies. John Berry, et al. Clin Colon Rectal Surg. 2018 Nov;31(6):321-327. PMC6214806, F1

(a) Viral vector, DNA, tumor lysate, autologous tumor cells, peptide vaccines, and viral-like particles deliver tumor-associated or viral antigens to dendritic cells (DCs). (b) These DCs activate and travel to lymphoid centers where they in turn activate T-cells and B-cells in a response to the tumor-associated antigen (TAA). A different set of cancer vaccines, called DC vaccines, utilize activated, autologous DCs, or tumor lysate, particle-loaded DCs. Prepared ex vivo and infused, these DCs then activate T- and B-cells. (c) Activated T-cells or cytotoxic T-lymphocytes (CTLs) can also be utilized in vaccines. In preparation for vaccination, CTLs undergo extraction from the patient, priming against TAAs, and activation with cytokines ex vivo prior to infusion. These effector cells then migrate to tumor sites eliminating infected host cells. (d) T-cells, of all types, migrate to the site of neoplastic cells and are then subject to the tumor microenvironment. Here, CTLs or tumor infiltrating lymphocytes are acted upon host, neoplastic cells and regulatory T-cells. These signaling pathways are the target of check point inhibitors like Nivolumab (program cell death receptor-1 [PD-1] inhibitor) and Ipilimumab (cytotoxic T-lymphocyte-associated molecule 4 [CTLA-4] inhibitor). PD-1 receptors are expressed on activated T-cells and other myeloid cells. Blocking of the interaction between PD-1 ligand and PD-1 allows CTLs to avoid inhibition, continuing IL-2 production and proliferation. In a separate pathway, activation of the CTLA-4 receptor, present on regulatory and CTLs, CD80 on DCs, inhibits CTL proliferation. Ipilimumab blocks the CTLA-4 from being activated, preventing subsequent inhibition of an immune response.

Text mining of the figure suggests these Homo sapiens genes: CD4, CD8A, CD8B, TNFRSF10B, CTLA4, PARTICL, CD274
